Left side:
- L-cysteinyl-[SCAN]: GENERIC:19068; reactive part L-cysteine residue (CHEBI:29950)
- S-nitroso-CoA [S-nitroso-coenzyme A(4−)]: CHEBI:145546; formula C21H31N8O17P3S, charge -4; SMILES CC(C)(COP(=O)([O-])OP(=O)([O-])OC[C@H]1O[C@@H](n2cnc3c(N)ncnc32)[C@H](O)[C@@H]1OP(=O)([O-])[O-])[C@@H](O)C(=O)NCCC(=O)NCCSN=O
Right side:
- S-nitroso-L-cysteinyl-[SCAN]: GENERIC:19069; reactive part S-nitroso-L-cysteine residue (CHEBI:149494)
- CoA [coenzyme A(4−)]: CHEBI:57287; formula C21H32N7O16P3S, charge -4; SMILES CC(C)(COP(=O)([O-])OP(=O)([O-])OC[C@H]1O[C@@H](n2cnc3c(N)ncnc32)[C@H](O)[C@@H]1OP(=O)([O-])[O-])[C@@H](O)C(=O)NCCC(=O)NCCS
Reaction SMILES (left to right): *N[C@@H](CS)C(*)=O.CC(C)(COP(=O)([O-])OP(=O)([O-])OC[C@H]1O[C@@H](N2C=NC3=C2N=CN=C3N)[C@H](O)[C@@H]1OP(=O)([O-])[O-])[C@@H](O)C(=O)NCCC(=O)NCCSN=O>>*N[C@@H](CSN=O)C(*)=O.CC(C)(COP(=O)([O-])OP(=O)([O-])OC[C@H]1O[C@@H](N2C=NC3=C2N=CN=C3N)[C@H](O)[C@@H]1OP(=O)([O-])[O-])[C@@H](O)C(=O)NCCC(=O)NCCS
Status: approved, chemically balanced.

Enzymes curated in Swiss-Prot (4 proteins, 4 organisms):
- Homo sapiens (Human): BLVRB, Flavin reductase (NADPH) (P30043; physiological direction left-to-right; experimental; PMID:38056462)
- Aquarana catesbeiana (American bullfrog) (Rana catesbeiana): BLVRB, Flavin reductase (NADPH) (P55736; physiological direction left-to-right; by similarity)
- Bos taurus (Bovine): BLVRB, Flavin reductase (NADPH) (P52556; physiological direction left-to-right; by similarity)
- Mus musculus (Mouse): Blvrb, Flavin reductase (NADPH) (Q923D2; physiological direction left-to-right; curator inference; PMID:38056462)

Literature: PMID:38056462

These participants make up RHEA:78383: L-cysteinyl-[SCAN] + S-nitroso-CoA = S-nitroso-L-cysteinyl-[SCAN] + CoA
